HOOK3
Type: protein
Organism: Homo sapiens
Identifier: Q86VS8
Protein name: Protein Hook homolog 3

Targets:
1. HOOK3 down-regulates MARCO by binding. PMID 17237231
2. HOOK3 down-regulates MSR1 by binding. PMID 17237231